Syt1: innate immunity interactions
Curated in InnateDB. Organism: Mus musculus.

SCAMP5 interacts with Syt1 (physical association). pull down, macrophage, ascites, PMID 19234194; coimmunoprecipitation, macrophage, ascites, PMID 19234194; anti bait coimmunoprecipitation, PMID 19234194